Reaction: H2O + n Poly(ethylene terephthalate) <-> n-1 Poly(ethylene terephthalate) + Mono(2-hydroxyethyl) terephthalate (SABIO-RK)